Reaction: 5-Methylthio-D-ribose 1-phosphate + 2-Hydroxyadenine <-> Phosphate + 5'-Deoxy-5'-(methylthio)-2-hydroxyadenosine (SABIO-RK)

Homo sapiens: S-methyl-5'-thioadenosine phosphorylase (EC 2.4.2.28), MTAP (Q13126). Source: Purification and characterization of 5'-deoxy-5'-methylthioadenosine (MTA) phosphorylase from human liver (PMID 1903946).
  5-Methylthio-D-ribose 1-phosphate + 2-Hydroxyadenine => 5'-Deoxy-5'-(methylthio)-2-hydroxyadenosine + Phosphate; tissue liver; pH 7, 37 °C; Km(2-Hydroxyadenine) 0.00035 ± 7e-05 M, concentration(5-Methylthio-D-ribose 1-phosphate) 0.0004 M, concentration(unknown compound) 4.444e-08 to 1.778e-07 M s^-1